Atp5b: innate immunity interactions
Curated in InnateDB. Organism: Mus musculus.

Eed interacts with Atp5b (physical association). coimmunoprecipitation, stem cell, embryo, PMID 24457600; affinity chromatography technology, PMID 24457600